Text mining of the figure suggests these Homo sapiens genes: PF4, CXCL1, BAX, CXCL13, CXCL10, CXCL9, CASP3, CASP5, CASP6, CASP7, CASP8, CASP9, CASP10, CXCL5, CXCL2, CXCL3, CXCL8, MAPK8, MAPK9, MAPK10, CXCL6, CXCL11, BID, PPBP, CASP4, CASP12, CASP14, BCL2L11, CASP2, BCL2, CASP1, CXCL12, CXCL14

Caption: Role of immune cells and TNF family members in regulating drug-induced liver damage. Xenobiotics are absorbed in the gut and transported to the liver, where they become metabolized. During the metabolization, toxic intermediates may be generated, inducing damage to liver parenchymal cells, most importantly hepatocytes, via activation of the Bcl-2-regulated mitochondrial apoptosis pathway. This can lead to apoptosis via permeabilization of the outer mitochondrial membrane, cytC release and subsequent apoptosome formation, or necrotic CD if ATP levels are too low. Resulting DAMP (danger–associated molecular pattern) release by necrosis or late apoptosis can initiate sterile inflammation by activation of liver-resident immune cells, e.g., KC. DAMPs and PAMPs can stimulate immune cells, resulting in the release of effector molecules, e.g., cytokines and chemokines, which recruit and activate other immune cells. Additionally, DR ligands induce the extrinsic CD pathway. In hepatocytes already affected by xenobiotics DR activation promotes synergistic CD at otherwise sublethal concentrations. This crosstalk between DR and xenobiotics involves caspase-8-mediated cleavage of Bid, DR-induced activation of JNK and Bim, and xenobiotic-induced induction and activation of other BH3-only proteins. Resulting neutralization of pro-survival Bcl-2-like and activation of Bax-like molecules results in mitochondrial apoptosis or necrosis.
Paper: Death Receptor Interactions With the Mitochondrial Cell Death Pathway During Immune Cell-, Drug- and Toxin-Induced Liver Damage. Valentina Spinnenhirn, et al. Front Cell Dev Biol. 2019;7:72. PMC6491631, FIGURE 1
Pathway figure: Role of immune cells and TNF family members in regulating drug-induced liver damage
